Reaction catalysed:
- 3alpha,7alpha,12beta-trihydroxy-5beta-cholanate + NADP(+) = 3alpha,7alpha-dihydroxy-12-oxo-5beta-cholanate + NADPH + H(+)
Rhea reactions: 3alpha,7alpha,12beta-trihydroxy-5beta-cholanate + NADP(+) = 3alpha,7alpha-dihydroxy-12-oxo-5beta-cholanate + NADPH + H(+) (RHEA:21424)

This is EC 1.1.1.238, 12beta-hydroxysteroid dehydrogenase.
Class: Oxidoreductases (EC 1.-.-.-) > Acting on the CH-OH group of donors (EC 1.1.-.-) > With NAD(+) or NADP(+) as acceptor (EC 1.1.1.-)
Comments:
- Acts on a number of bile acids, both in their free and conjugated forms.
